Organism: Homo sapiens
Type: enzyme
EC: 3.4.19.-
Location: Nucleus; Cytoplasm; Peripheral membrane protein; Membrane; Early endosome
General function: Involved in metal ion binding
Specific function: Zinc metalloprotease that specifically cleaves 'Lys-63'- linked polyubiquitin chains. Does not cleave 'Lys-48'-linked polyubiquitin chains. Functions at the endosome and is able to oppose the ubiquitin-dependent sorting of receptors to lysosomes. Plays a role in signal transduction for cell growth and MYC induction mediated by IL-2 and GM-CSF. Potentiates BMP (bone morphogenetic protein) signaling by antagonizing the inhibitory action of SMAD6 and SMAD7
Domains: Mov34 (PF01398)

Associated metabolites
Water

References
PMID 15815621, PMID 15489334, PMID 11483516, PMID 14755250, PMID 10383417, PMID 12370088, PMID 15314065, PMID 17146056, PMID 17261583

Protein: STAM-binding protein (gene STAMBP, UniProt O95630, HMDBP10111, locus 2p13.1); also called Associated molecule with the SH3 domain of STAM, Endosome-associated ubiquitin isopeptidase